MNXR129588: aryl-alcohol oxidase

Reaction: 4-Methoxybenzyl alcohol + O2 = 4-methoxybenzaldehyde + H2O2
Mass and charge balanced.
Compounds:
- 4-Methoxybenzyl alcohol (MNXM10213; chebi:193647), C8H10O2, charge 0, SMILES COC1=CC=C(CO)C=C1
- O2 (MNXM735438; chebi:15379), O2, charge 0, SMILES O=O
- 4-methoxybenzaldehyde (MNXM20164; chebi:28235), C8H8O2, charge 0, SMILES COC1=CC=C(C=O)C=C1
- H2O2 (MNXM732620; chebi:16240), H2O2, charge 0, SMILES [H]OO[H]
EC numbers: 1.1.3.7 (aryl-alcohol oxidase)

The same reaction in each source database:
- SABIO-RK 10287: O2 + 4-Methoxybenzyl alcohol = H2O2 + 4-Methoxybenzaldehyde
